Curated chemical-gene interactions, Comparative Toxicogenomics Database
Organism: organism not stated

The compound results in increased activity of protein:
- AKT1 (PMID 16439036)
- CHRM3 (PMID 15255942)
- CHRM4 (PMID 15955028)

The compound results in decreased cleavage of protein:
- CASP3 (PMID 16439036)

The compound results in increased phosphorylation of protein:
- FYN (PMID 16439036)

The compound results in increased secretion of protein:
- NPPA (PMID 8234284)

Interactions in context:
- 2-(4-morpholinyl)-8-phenyl-4H-1-benzopyran-4-one inhibits the reaction [the compound results in increased activity of AKT1 protein] (PMID 16439036)
- Atropine inhibits the reaction [the compound results in increased activity of AKT1 protein] (PMID 16439036)
- the compound binds to and results in increased activity of CHRM2 protein (PMID 17021048)
- [the compound binds to and results in increased activity of CHRM2 protein] results in increased activity of [KCNJ3 protein binds to KCNJ6 protein] (PMID 17021048)
- Ethanol inhibits the reaction [the compound results in increased activity of CHRM3 protein] (PMID 15255942)
- the compound inhibits the reaction [Nicotine binds to [CHRNA4 protein binds to CHRNB2 protein]] (PMID 11708903)
- the compound results in increased activity of [CHRNA4 protein binds to CHRNB2 protein] (PMID 11708903)
- Cycloheximide affects the reaction [TNF protein affects the susceptibility to the compound] (PMID 11245595)
- Propranolol inhibits the reaction [TNF protein affects the susceptibility to the compound] (PMID 11245595)
- TNF protein affects the susceptibility to the compound (PMID 11245595)

Effects on cell and tissue processes:
- 2-(4-morpholinyl)-8-phenyl-4H-1-benzopyran-4-one inhibits the reaction [the compound results in decreased apoptotic process], in Oligodendroglia (PMID 16439036)
- Atropine inhibits the reaction [the compound results in decreased apoptotic process], in Oligodendroglia (PMID 16439036)
- the compound results in decreased apoptotic process, in Oligodendroglia (PMID 16439036)
- Wortmannin inhibits the reaction [the compound results in decreased apoptotic process], in Oligodendroglia (PMID 16439036)
- Ethanol inhibits the reaction [the compound results in increased cell population proliferation], in Astrocytes (PMID 15255942)
- the compound results in decreased excitatory postsynaptic potential, in Cerebral Cortex, Neurons (PMID 10322052)
- the compound results in decreased inhibitory postsynaptic potential, in Cerebral Cortex, Neurons (PMID 10322052)
- Cannabinoids inhibits the reaction [the compound results in increased positive regulation of gastric acid secretion] (PMID 27261847)
- the compound results in increased positive regulation of gastric acid secretion (PMID 27261847)
- the compound results in increased renal sodium excretion, in Hypothalamus (PMID 8234284)

Compound: Carbachol (MeSH D002217)
